Compound: OPC8-CoA
KEGG compound C16327

## Properties
- Formula: C39H64N7O18P3S
- Exact mass: 1043.3241
- Mol weight: 1043.95

## Reactions
- ATP + (9S,13S,15Z)-12-Oxo-10,11-dihydrophyto-15-enoate + CoA <=> AMP + Diphosphate + OPC8-CoA (R07887, EC 6.2.1.-)
- OPC8-CoA + FAD <=> trans-2-Enoyl-OPC8-CoA + FADH2 (R07888, EC 1.3.3.6)

## Pathways
- alpha-Linolenic acid metabolism (map00592)
- Metabolic pathways (map01100)
- Biosynthesis of secondary metabolites (map01110)

## Modules
- Jasmonic acid biosynthesis (M00113)

## Cross-references
- PubChem: 47205635
- NIKKAJI: J2.801.815K
